Analysis of pathways related to energy metabolism
Pathway analysis of the transcriptome and metabolome of salt sensitive and tolerant poplar species reveals evolutionary adaption of stress tolerance mechanisms. Dennis Janz, et al. BMC Plant Biol. 2010;10:150-150. PMC3095294, F7

Analysis of pathways related to energy metabolism. Map displays selected steps from KEGG pathways dpop00010 'Glycolysis/Gluconeogenesis' and dpop00020 'Citrate cycle (TCA cycle)'. Colors indicate significant expression, respective metabolite content ratios between P. euphratica and P. × canescens, red indicates higher relative levels in P. euphratica, blue in P. × canescens. Enzymes are given as EC numbers: 1.1.1.37, malate dehydrogenase; 1.1.1.42, isocitrate dehydrogenase; 1.2.1.12, glyceraldehyde-3-phosphate dehydrogenase; 1.2.4.1, pyruvate dehydrogenase; 1.3.5.1, succinate dehydrogenase; 2.3.1.12, dihydrolipoamide S-acetyltransferase; 2.7.1.40, pyruvate kinase; 3.1.3.11, fructose-bisphosphatase; 4.1.2.13, fructose bisphosphate aldolase; 4.2.1.11, 2-phospho-D-glycerate hydrolyase; 5.4.2.1, phosphoglycerate mutase; 5.4.2.2, phosphoglucomutase.
